Diflufenican
KEGG compound C18549

[Properties]
Formula: C19H11F5N2O2
Exact mass: 394.0741
Mol weight: 394.29

[Classification]
Pesticides > Pesticides > Herbicides > Pyridine herbicides

[Cross-references]
CAS: 83164-33-4
PubChem: 124489223
ChEBI: 81824
